(1->2)-(1->3)-alpha-D-mannan mannohydrolase
KEGG reaction R01331
Also called: (1->2)-(1->6)-alpha-D-mannan D-mannohydrolase

Equation
G10542 + H2O <=> D-Mannose + G10542

Compounds
H2O (C00001, H2O)
D-Mannose (C00159, C6H12O6)

Enzymes
mannan exo-1,2-1,6-alpha-mannosidase (EC 3.2.1.137)
mannan 1,2-(1,3)-alpha-mannosidase (EC 3.2.1.77)

Comment
general reaction (see R06150, R06151 and R06149)
Same as: R05816
